Biotin biosynthesis in Brucella abortus (strain S19)

Class: Cofactor biosynthesis

Sub-pathway: biotin from 7,8-diaminononanoate
Step 1 of 2: ATP-dependent dethiobiotin synthetase BioD, gene bioD (BAbS19_II06940), UniProt B2SBF2, EC 6.3.3.3
  (7R,8S)-7,8-diammoniononanoate + CO2 + ATP = (4R,5S)-dethiobiotin + ADP + phosphate + 3 H(+) [RHEA:15805]
  Cofactors: Mg(2+)
  Location: Cytoplasm
  Function: Catalyzes a mechanistically unusual reaction, the ATP-dependent insertion of CO2 between the N7 and N8 nitrogen atoms of 7,8-diaminopelargonic acid (DAPA, also called 7,8-diammoniononanoate) to form a ureido ring.
  Evidence for the pathway: by sequence model
Step 2 of 2: Biotin synthase, gene bioB (BAbS19_II06920), UniProt B2SBF0, EC 2.8.1.6
  (4R,5S)-dethiobiotin + (sulfur carrier)-SH + 2 reduced [2Fe-2S]-[ferredoxin] + 2 S-adenosyl-L-methionine = (sulfur carrier)-H + biotin + 2 5'-deoxyadenosine + 2 L-methionine + 2 oxidized [2Fe-2S]-[ferredoxin] [RHEA:22060]
  Cofactors: [4Fe-4S] cluster, [2Fe-2S] cluster
  Function: Catalyzes the conversion of dethiobiotin (DTB) to biotin by the insertion of a sulfur atom into dethiobiotin via a radical-based mechanism.
  Evidence for the pathway: by sequence model
